EC 1.13.12.5: Renilla-type luciferase (BRENDA) (part 2 of 3)

Andou, T.; Endoh, T.; Mie, M.; Kobatake, E. RNA detection using peptide-inserted Renilla luciferase (2009), Anal. Bioanal. Chem., 393, 661-668.
Organisms: Renilla sp.
Variants: 223-224insRev (Rev peptide-inserted Rluc variant); 223-224insTat (Tat peptide-inserted Rluc variant); 223C/A-224insRev (Tat peptide-inserted Rluc variant); 223C/A-224insTat (Tat peptide-inserted Rluc variant); 229-230insRev (Rev peptide-inserted Rluc variant); 229-230insTat (high thermal stability); 229C/A-230insRev (Rev peptide-inserted Rluc variant); 229C/A-230insTat (high thermal stability, higher enzyme activity than PI-RLuc); 91-92C/AinsRev (higher enzyme activity than PI-RLuc); 91-92insRev (Rev peptide-inserted Rluc variant); 91-92insTat (higher enzyme activity than PI-RLuc); C126A (increased activity)
Temperature optimum: 25 °C (assay at)
Thermal stability: at 37°C reduced activity compared with remaining activity at 25°C; 37 °C (mutations Tat229C/A-230 and Tat 229-230 retained higher activity than other mutations)
Cloning: expression in rabbit leukocyte lysate
Names used: PI-Rluc; Renilla luciferase; RLuc; short peptide-inserted-Renilla luciferase

Verhaegen, M.; Christopoulos, T. Recombinant Gaussia luciferase: Overexpression, purification, and analytical application of a bioluminescent reporter for DNA hybridization (2002), Anal. Chem., 74, 4378-4385.
Organisms: Gaussia princeps
Protein: Q9BLZ2
Substrates and products: coelenterazine + O2 -> coelenteramide + CO2 + hnu
Activators (+): complexation of GLuc with streptavidin after biotinylation of GLuc
Inhibitors (-): coelenteramide
Variants: fusion of GLuc to a biotin acceptor peptide, attachment of a single biotin to the fusion protein mediated by the biotin protein ligase, EC 6.3.4.15
Molecular weight: 18800 Da (SDS-PAGE)
pH optimum: 7.5 (assay at)
Purification: by affinity chromatography
Names used: Gaussia luciferase

Maguire, C.; Deliolanis, N.; Pike, L.; Niers, J.; Tjon-Kon-Fat, L.; Sena-Esteves, M.; Tannous, B. Gaussia luciferase variant for high-throughput functional screening applications (2009), Anal. Chem., 81, 7102-7106.
Organisms: Gaussia princeps
Substrates and products: coelenterazine + O2 -> ? (20 microM, assay at pH 8.0)
Activators (+): coelenterazine (increase of wild-type Gluc activity at higher substrate concentrations); Triton X-100 (0.1%, 3.7fold increase of specific activity of wild-tpye Gluc)
Specific activity: value about 100000000000 relative light units/mg protein, wild-type Gluc, in presence of Triton X-100; value about 20000000000 relative light units/mg protein, mutant M43I; value about 20000000000 relative light units/mg protein, wild-type Gluc; value about 30000000000 relative light units/mg protein, mutant M43I, in presence of Triton X-100
Localisation: secreted
Variants: M43I (after 120 s of incubation time still 87% residual light emission compared to only 30% of wild-type Gluc, stabilized light emission with detergent Triton X-100, more stable light emission compared to wild-type Gluc when expression in mammalian cells); without the signal sequence higher enzyme yield and activity
Molecular weight: 20000 Da (SDS-PAGE)
pH optimum: 8 (assay at)
Cloning: expression in Escherichia coli DH10B cells and 293T human kidney fibroblasts
Application: molecular biology (sensitive reproter for studies of gene expression, promoter activity, protein-protein interactions, signal transduction, tumor cell growth, response to therapy)
Names used: Gaussia luciferase

Kaihara, A.; Umezawa, Y.; Furukawa, T. Bioluminescent indicators for Ca2+ based on split renilla luciferase complementation in living cells (2008), Anal. Sci., 24, 1405-1408.
Organisms: Renilla sp.
Substrates and products: coelenterazine + O2 -> ?
Metals and ions: Ca2+ (Ca2+-induced interaction between calmodulin and M13 leads to intermolecular complementation of split Renilla luciferase)
Activators (+): ATP (50 microM); histamine (10 microM); Ca2+-induced interaction between calmodulin and M13 leads to intermolecular complementation of split Renilla luciferase
Specific activity: 11900000000 luminescence intensity per microg protein; 16300000000 luminescence intensity per microg protein, mutant N64C; 3860000 luminescence intensity per microg protein, mutant C124Ac; 481000000000 luminescence intensity per microg protein, mutant C124A; 67400000 luminescence intensity per microg protein, mutant C124An
Variants: C124A (increased enzymatic activity, 41fold higher luminescence than wild-type luciferase); C124Ac (C-terminal half, decreased enzymatic activity); C124An (N-terminal half, decreased enzymatic activity); N64C (Ca2+-induced interaction between calmodulin and M13 leads to intermolecular complementation of split Renilla luciferase, decreased enzymatic activity)
Cloning: expression in Escherichia coli strain DH5alpha and MCF-7 cells
Names used: Renilla luciferase

Inouye, S.; Sahara, Y. Identification of two catalytic domains in a luciferase secreted by the copepod Gaussia princeps (2008), Biochem. Biophys. Res. Commun., 365, 96-101.
Organisms: Gaussia princeps
Substrates and products: bis-coelenterazine + O2 -> hnu + ? (assay at pH 7.6, about 100fold reduced relative luminescence); coelenterazine + O2 -> coelenteramide + CO2 + hnu (0.5 microg, assay at pH 7.6, high substrate specificity for coelenterazine); cp-coelenterazine + O2 -> hnu + ? (assay at pH 7.6, about 100fold reduced relative luminescence); e-coelenterazine + O2 -> hnu + ? (assay at pH 7.6, about 100fold reduced relative luminescence); f-coelenterazine + O2 -> hnu + ? (assay at pH 7.6, about 100fold reduced relative luminescence); fcp-coelenterazine + O2 -> hnu + ? (assay at pH 7.6, about 100fold reduced relative luminescence); h-coelenterazine + O2 -> hnu + ? (assay at pH 7.6m, about 100fold reduced relative luminescence); hcp-coelenterazine + O2 -> hnu + ? (assay at pH 7.6, about 100fold reduced relative luminescence); MeO-coelenterazine + O2 -> hnu + ? (assay at pH 7.6, about 100fold reduced relative luminescence); n-coelenterazine + O2 -> hnu + ? (assay at pH 7.6, about 100fold reduced relative luminescence)
Metals and ions: Br- (stimulates luminescence activity); Cl- (stimulates luminescence activity); Cu2+ (strong inhibition of luminescence activity); I- (stimulates luminescence activity)
Activators (+): CaCl2 (0.1 mM)
Inhibitors (-): 2-mercaptoethanol (0.01%); CuCl2 (1 microM, inhibition of 95%); dithiothreitol (1 mM)
Specific activity: 1170000000 relative light units/mg, hGL-27/97, soluble fraction; 14220000000 relative light units/mg, hGL, insoluble fraction; 20000000 relative light units/mg, hGL-98/168, insoluble fraction; 3120000000 relative light units/mg, hGL-27/97, insoluble fraction; 51230000000 relative light units/mg, hGL, soluble fraction; 590000000 relative light units/mg, hGL-98/168, soluble fraction
Localisation: insoluble fraction in Escherichia coli cells; soluble (fraction in Escherichia coli cells)
Variants: pCold-hGL (two repeat sequences, two catalytic domains); pCold-hGL-27/97 (one repeat sequence, with only one catalytic domain); pCold-hGL-98/168 (one repeat sequence, with only one catalytic domain); pCold-hSGL (with a signal peptide sequence for secretion)
Molecular weight: 10350 Da (MALDI-TOF-MS analyses, hGL-98/168); 10740 Da (MALDI-TOF-MS analyses, hGL-27/97); 20020 Da (MALDI-TOF-MS analyses, hGL); 25000 Da (SDS-PAGE, pCold-hGL)
pH optimum: 7.5
Cloning: expression in Escherichia coli BL21
Purification: souble and insoluble fraction by nickel-chelate column
Names used: Gaussia luciferase

Patel, K.; Ng, P.; Kuo, C.; Levy, S.; Levy, R.; Swartz, J. Cell-free production of Gaussia princeps luciferase - antibody fragment bioconjugates for ex vivo detection of tumor cells (2009), Biochem. Biophys. Res. Commun., 390, 971-976.
Organisms: Gaussia princeps
Variants: Gluc(HPG)mutant (contains L-homopropargylglycine, prolonged luminescence, reduced specific activity); conjugate of GLuc with the IM9 protein
Cloning: expression in Escherichia coli DH5alpha
Application: detection of tumor cells bearing a particular surface marker
Names used: Gaussia princeps luciferase

Cissell, K.A.; Rahimi, Y.; Shrestha, S.; Deo, S.K. Reassembly of a bioluminescent protein renilla luciferase directed through DNA hybridization (2009), Bioconjug. Chem., 20, 15-19.
Organisms: Renilla sp.
Substrates and products: coelenterazine + O2 -> coelenteramide + CO2 + hnu
Activators (+): (1,8-bis-maleimidotriethylene glycol) (effective conjugation of the N-terminal and C-terminal fragments of Rluc, results in enzymatic activity); hybridization of two oligonucleotide probes with fused Rluc fragments resulted in reassembly of the fragment, generating active Rluc
Inhibitors (-): free oligonucleotide probe that competes to bind to the hybridizied probe-Rluc fragment complex inhibits the reassembly of Rluc, concentration-dependent; no activity of N-terminal or C-terminal Rluc fragments
Variants: G229stopstop (Rluc N-terminal fragment); RL8 (mutant of Rluc); stop230 (Rluc C-terminal fragment)
Subunits: monomer
Molecular weight: 16000 Da (value about, SDS-PAGE, C-terminal fragment); 30000 Da (value about, SDS-PAGE, N-terminal fragment)
Cloning: expression in Escherichia coli strain ER 2566
Purification: Hi-Trap column
Names used: Renilla luciferase; RLuc

Suzuki, T.; Usuda, S.; Ichinose, H.; Inouye, S. Real-time bioluminescence imaging of a protein secretory pathway in living mammalian cells using Gaussia luciferase (2007), FEBS Lett., 581, 4551-4556.
Organisms: Gaussia princeps
Substrates and products: coelenterazine + O2 -> coelenteramide + CO2 + hnu (assay at pH 7.4, 25-30°C, 10 min); luciferin + O2 -> ? (assay at pH 7.4, 25-30°C, 10 min)
Inhibitors (-): 2-mercaptoethanol (reducing agent); dithiothreitol (reducing agent)
Localisation: plasma membrane; secretory vesicle
Variants: DBHsp-GLuc (dopamine beta-hydroxlase fused to GLase, lower luminescence activity than wild-type GLuc); deltaSP-GLuc (GLuc without signal peptide sequence, no significant luminescence)
pH optimum: 7.4 (assay at)
Temperature range: 25-30 °C (assay at)
Cloning: expression in CHO-K1 cells and PC12D cells
Application: visualize proteins being secreted by exocytosis
Names used: Gaussia luciferase; GLase

Liu, X.; Kramer, J.A.; Hu, Y.; Schmidt, J.M.; Jiang, J.; Wilson, A.G.E. Development of a high-throughput human hepG2 dual luciferase assay for detection of metabolically activated hepatotoxicants and genotoxicants (2009), Int. J. Toxicol., 28, 162-179.
Organisms: Renilla sp.
Inhibitors (-): 2-acetylaminofluorene; 2-aminoanthracene; 2-nitrofluorene; 4-acetylaminofluorene; 4-nitroquinoline-N-oxide; acetaminophen; actinomycin D; albendazole; amiodarone; ara C; arsenic III oxide; bleomycin; carbamzepine; chlorambucil; chlorpromazine; cisplatin; cyclophosphamide; cyclosporin A; cytochalasin B; digoxin; dimethylnitrosamine; ethyl methanesulfonate; etoposide; gemfibrozil; haloperidol; methylmethane sulfonate; mitomycin; N-methyl-N'-nitro-nitroso-guanidin; nefazodone; phenytoin; Sodium azide; tacrine; taxol; troglitazone; Valproic acid; vinblastin
Cloning: expression in Hep-G2 cell
Application: pharmacology (used as an assay for assessing potential liver toxicity by measuring GADD45-beta induction as an control for increased DNA damage)
Names used: firefly luciferase; Renilla luciferase

Knappskog, S.; Ravneberg, H.; Gjerdrum, C.; Tröße, C.; Stern, B.; Pryme, I. The level of synthesis and secretion of Gaussia princeps luciferase in transfected CHO cells is heavily dependent on the choice of signal peptide (2007), J. Biotechnol., 128, 705-715.
Organisms: Gaussia princeps
Protein: Q9BLZ2
Substrates and products: coelentrazine + O2 -> ?
Inhibitors (-): use of interleukin-2 and albumin signal peptide in vector leads to low levels of luciferase activity
Post-translational modification: substitution of native Gaussia luciferase signal sequence by that from human interleukin-2 or albumin, decrease in luciferase activity
Variants: construct of vector with signal peptide from GLuc and gene sequence from human endostatin; substitution of native Gaussia luciferase signal sequence by that from human interleukin-2 or albumin, reduced amount of protein, decreased luciferase activity
Cloning: expression in CHO cells and HepG2 cells
Names used: Caussia princeps luciferase

Ruecker, O.; Zillner, K.; Groebner-Ferreira, R.; Heitzer, M. Gaussia-luciferase as a sensitive reporter gene for monitoring promoter activity in the nucleus of the green alga Chlamydomonas reinhardtii (2008), Mol. Genet. Genomics, 280, 153-162.
Organisms: Gaussia princeps, Renilla sp.
Protein: Q9BLZ2 [Gaussia princeps]
Substrates and products: coelenterazine + O2 -> ? (0.1 mM) [Gaussia princeps]
pH optimum: 7-7.5 [Gaussia princeps]
pH stability: 6.5-8.5 (below 6.5 and above 8.5 less than 20% residual activity) [Gaussia princeps]
Thermal stability: 4-50 °C (at 50°C after 30 min incubation time only 20% residual activity, at 40°C after 1 h incubation time complete loss of activity) [Gaussia princeps]
Cloning: expression in Chlamydomonas reinhardtii [Renilla sp., Gaussia princeps]
Names used: Gaussia-luciferase [Gaussia princeps]; Renilla-luciferase [Renilla sp.]; RLuc [Renilla sp.]

Santos, E.B.; Yeh, R.; Lee, J.; Nikhamin, Y.; Punzalan, B.; Punzalan, B.; La Perle, K.; Larson, S.M.; Sadelain, M.; Brentjens, R.J. Sensitive in vivo imaging of T cells using a membrane-bound Gaussia princeps luciferase (2009), Nat. Med., 15, 338-344.
Organisms: Gaussia princeps, Renilla sp.
Substrates and products: coelenterazine + O2 -> ? [Renilla sp., Gaussia princeps]; D-luciferin + O2 -> ? [Renilla sp., Gaussia princeps]
Activators (+): membrane-anchored GLuc leads to an 9fold increased bioluminescent signal in fibroblasts compared to GLuc [Gaussia princeps]
Localisation: cytosol [Renilla sp., Gaussia princeps]; membrane (membrane-anchored) [Renilla sp., Gaussia princeps]
Variants: extFLuc (membrane-anchored) [Renilla sp.]; extGLuc (membrane-anchored) [Gaussia princeps]
Cloning: expression in mouse and human C57/BL6 primary T cells, expression in PG-13 cells [Renilla sp., Gaussia princeps]
Application: imaging of T cells in the context of a competent immune system, bioluminescent imaging [Gaussia princeps]
Names used: extGLuc [Gaussia princeps]; extRLuc [Renilla sp.]; Gaussia luciferase enzyme [Gaussia princeps]; membrane-anchored RLUc [Renilla sp.]; Renilla luciferase [Renilla sp.]; RLuc [Renilla sp.]

Woo, J.; v. Arnim, A.G. Mutational optimization of the coelenterazine-dependent luciferase from Renilla (2008), Plant Methods, 4, 23.
Organisms: Renilla reniformis
Substrates and products: coelenterazine + O2 -> ? (assay at pH 7.2)
Inhibitors (-): coelenteramide; loss of enzymatic activity when in contact with substrate
Ki: 0.000022 mM for coelenteramide
kcat: for coelenterazine (value 111 micromol/min/micromol enzyme)
Localisation: cytosol
Variants: K189V (increased activity); M185G (slightly increased half life); M185V (increased activity); P220G (only 4% of the initial luciferase activity of wild-type luciferase); P220L (only 16% of the initial luciferase activity of wild-type luciferase); V267I (increased activity)
pH optimum: 7.2 (assay at)
Cloning: expression in Arabidopsis; expression in Escherichia coli strain BL21
Application: biotechnology (popular reporter enzyme for gene expression and biosensor applications)
Names used: Renilla luciferase; RLuc

Herbst, K.J.; Allen, M.D.; Zhang, J. The cAMP-dependent protein kinase inhibitor H-89 attenuates the bioluminescence signal produced by renilla luciferase (2009), Plos One, 4, e5642.
Organisms: Renilla sp.
Substrates and products: b-coelenterazine + O2 -> ?; D-luciferin + O2 -> ?
Inhibitors (-): H-89 (10 microM, reduced luminescence to 50% of RLuc and to 54% of RLuc8)
IC50: 0.021 mM for H-89 (10 microM coelenterazine, measured RLuc8 activity)
Variants: RLuc8 (eight-point mutation variant of renilla luciferase)
Cloning: expressed in HEK-293T cells; expression of RLuc8 in Escherichia coli BL21
Application: pharmacology (investigations into regulation and functional roles of kinases)
Names used: firefly luciferase; fluc; Renilla luciferase; RLuc; RLuc8 (eight-point mutation variant of RLuc)

Badr, C.; Hewett, J.; Breakefield, X.; Tannous, B. A highly sensitive assay for monitoring the secretory pathway and ER stress (2007), PLoS ONE, 6, e571.
Organisms: Gaussia princeps
Substrates and products: beetle D-luciferin -> ? (450 microM); coelenterazine + ? -> ? (20 microM)
Inhibitors (-): brefeldinA (5 microg/ml, 24 h, 90% decrease of Gluc secretion); cytochalasin B (5 microg7ml, 24 h, 30% decrease of Gluc secretion); dithiothreitol (1 mM, complete inhibition of secretion for the first 3 h, secretion returned to normal level after 24 h); monensin A (3 microg/ml, 24 h, 65% decrease of Gluc secretion); nocodazole (10 microg/ml, 24 h, 75% decrease of Gluc secretion); thapsigargin (0.03 microM, about 30% decrease of Gluc secretion and activity); tunicamycin
Localisation: endoplasmic reticulum; secreted
Variants: fusion of Gluc to fluorescent protein YFP
Molecular weight: 47000 Da (Western blot, fusion protein Gluc-YFP)
Cloning: expression in 293T HEK fibroblasts and HF8 human fibroblasts
Application: Gluc reporter as a sensitive marker in elucidation endoplasmic reticulum stress in mammalian cells; monitor processing of proteins through the secretory pathway and endoplasmic reticulum
Names used: firefly luciferase; fluc; Gaussia luciferase

Auld, D.S.; Thorne, N.; Maguire, W.F.; Inglese, J. Mechanism of PTC124 activity in cell-based luciferase assay of nonsense codon suppression (2009), Proc. Natl. Acad. Sci. USA, 106, 3585-3590.
Organisms: Renilla reniformis
Substrates and products: coelenterazine-H + O2 -> ? (5 microM, assay at pH 7.5)
Activators (+): MS-275
Inhibitors (-): N-benzyl-4-methylbenzenesulfonamide (inhibition of purified enzyme, inducing activity in cell-based assay)
Ki: 0.0012 mM for N-benzyl-4-methylbenzenesulfonamide
Variants: T329G (no significant influence on enzyme activity)
pH optimum: 7.5 (assay at)
Cloning: expression in HEK-293 cells or Grip-Tite 293 MSR cells
Names used: Renilla reniformis luciferase; RLuc

Stepanyuk, G.A.; Unch, J.; Malikova, N.P.; Markova, S.V.; Lee, J.; Vysotski, E.S. Coelenterazine-v ligated to Ca2+-triggered coelenterazine-binding protein is a stable and efficient substrate of the red-shifted mutant of Renilla muelleri luciferase (2010), Anal. Bioanal. Chem., 398, 1809-1817.
Organisms: Renilla muelleri
Protein: Luc1 (C9V492)
Substrates and products: coelenterazine + O2 -> coelenteramide + CO2 + hnu (the enzyme catalyzes the oxidative decarboxylation of coelenterazine in the presence of O2, resulting in the formation of coelenteramide in its excited state and CO2 as the reaction product; product: green bioluminescence); coelenterazine-v + O2 -> coelenteramide-v + CO2 + hnu (increase of substrate coelenterazine stability by ligating it to Ca2+-triggered coelenterazine-binding protein, CBP, from Renilla muelleri, which apparently functions in the organism for stabilizing and protecting coelenterazine from oxidation. The apo-CBP binds coelenterazine-v very rapidly from Ca2+ free solution, similar to that as the native coelenterazine. At low concentrations, coelenterazine-v bound within CBP generates a brighter bioluminescence signal than would free coelenterazine, thereby increasing the assay sensitivity, overview; product: orange bioluminescence); free coelenterazine and its analogues are unstable in neutral aqueous solution, undergoing a slow autooxidation over several hours
Function: physiological function (Renilla luciferase is an enzyme that is responsible for the bioluminescence of the soft coral Renilla)
Variants: A55T/C124A/C130A/A143M/M253L/S287L/A123T/D154M/E155G/D162E/I163L/V185L (sequentially introduced into the RM-Luc coding sequence using designed oligonucleotide primers and quick-change site-directed mutagenesis, the mutant RM-Y has a red-shifted bioluminescence spectrum)
pH optimum: 7 (assay at)
Temperature optimum: 30 °C (assay at)
Names used: Renilla muelleri luciferase

Liu, S.; Nelson, C.A.; Xiao, L.; Lu, L.; Seth, P.P.; Davis, D.R.; Hagedorn, C.H. Measuring antiviral activity of benzimidazole molecules that alter IRES RNA structure with an infectious hepatitis C virus chimera expressing Renilla luciferase (2010), Antiviral Res., 89, 54-63.
Organisms: Renilla reniformis
Protein: gene Rluc
Variants: substitution of the V3 region of the multifunctional NS5A protein of hepatitis C virus FH1 with the Renilla reniformis luciferase Rluc gene. The deletion of the V3 region from the genome does only slightly affect the titer of infectious virus produced in human hepatoma cell line, Huh 7.5. The transfected virus stably expresses an NS5A-Rluc fusion protein, kinetics of virus production, overview
Names used: Renilla luciferase; Renilla reniformis luciferase

Jiang, Y.; Bernard, D.; Yu, Y.; Xie, Y.; Zhang, T.; Li, Y.; Burnett, J.P.; Fu, X.; Wang, S.; Sun, D. Split Renilla luciferase protein fragment-assisted complementation (SRL-PFAC) to characterize Hsp90-Cdc37 complex and identify critical residues in protein/protein interactions (2010), J. Biol. Chem., 285, 21023-21036.
Organisms: Renilla reniformis
Variants: analysis of the Hsp90 chaperone activity in complex with cochaperone Cdc37 using split Renilla luciferase protein fragment-assisted complementation bioluminescence, full-length human Hsp90-Cdc37 complex and critical residues contributing to Hsp90/Cdc37 interaction in living cells, computational modeling and molecular dynamics simulations, overview. Cysteines at the N-terminus of Cdc37 do not directly contribute to Hsp90-Cdc37 complex formation
Application: analysis (for analysis of the Hsp90 chaperone activity in complex with cochaperone Cdc37, split Renilla luciferase protein fragment-assisted complementation bioluminescence can be utilized to study the full-length human Hsp90-Cdc37 complex and to identity critical residues and their contributions for Hsp90/Cdc37 interaction in living cells)
Names used: Renilla luciferase

Huang, H.; Choi, S.Y.; Frohman, M.A. A quantitative assay for mitochondrial fusion using Renilla luciferase complementation (2010), Mitochondrion, 10, 559-566.
Organisms: Renilla reniformis
Variants: method development of Renilla luciferase used in an assay for measurement of mitochondrial fusion, quantification via split-Renilla luciferase complementation in HeLa cells, overview
Cloning: expression of Renilla luciferase split fragments in HeLa cells, mitochondrial localization, overview
Application: analysis (Renilla luciferase is used in assay development for measurement of mitochondrial fusion, quantification via split-Renilla luciferase complementation in HeLa cells, validation of the Renilla luciferase reporter system for mitochondrial fusion, overview)
Names used: Renilla luciferase

Hatzios, S.; Ringgaard, S.; Davis, B.; Waldor, M. Studies of dynamic protein-protein interactions in bacteria using renilla luciferase complementation are undermined by nonspecific enzyme inhibition (2012), PLoS ONE, 7, e43175.
Organisms: Renilla reniformis
Substrates and products: coelenterazine + O2 -> coelenteramide + CO2 + hv
Temperature optimum: 20 °C (assay at)
Cloning: fragments of Renilla luciferase (Rluc) are fused to the chemotaxis-associated response regulator CheY3 and its phosphatase CheZ in the enteric pathogen Vibrio cholerae in order to demonstrate dynamic protein-protein interactions by luciferase complementation
Application: biotechnology (split luciferase complementation is applied to study dynamic protein-protein interactions in live bacteria. Nonspecific inhibition of Rluc activity by small molecule effectors compromises the utility of this technique in measuring dynamic protein-protein interactions)
Names used: luciferase; RLuc

Inouye, S.; Sahara-Miura, Y.; Sato, J.; Iimori, R.; Yoshida, S.; Hosoya, T. Expression, purification and luminescence properties of coelenterazine-utilizing luciferases from Renilla, Oplophorus and Gaussia: comparison of substrate specificity for C2-modified coelenterazines (2013), Protein Expr. Purif., 88, 150-156.
Organisms: Gaussia, Oplophorus gracilirostris, Renilla reniformis
Substrates and products: 3iso-coelenterazine + O2 -> ? (relative activity to native coelenterazine: 11.6%) [Renilla reniformis]; 3iso-coelenterazine + O2 -> ? (relative activity to native coelenterazine: 14.3%) [Gaussia]; 3iso-coelenterazine + O2 -> ? (relative activity to native coelenterazine: 34.9%) [Renilla reniformis]; 3iso-coelenterazine + O2 -> ? (relative activity to native coelenterazine: 78.2%) [Oplophorus gracilirostris]; 3me-coelenterazine + O2 -> ? (relative activity to native coelenterazine: 11.8%) [Renilla reniformis]; 3me-coelenterazine + O2 -> ? (relative activity to native coelenterazine: 2.6%) [Gaussia]; 3me-coelenterazine + O2 -> ? (relative activity to native coelenterazine: 45.5%) [Renilla reniformis]; 3me-coelenterazine + O2 -> ? (relative activity to native coelenterazine: 80%) [Oplophorus gracilirostris]; 3meo-coelenterazine + O2 -> ? (relative activity to native coelenterazine: 189%) [Oplophorus gracilirostris]; 3meo-coelenterazine + O2 -> ? (relative activity to native coelenterazine: 3.8%) [Gaussia]; 3meo-coelenterazine + O2 -> ? (relative activity to native coelenterazine: 5.5%) [Renilla reniformis]; 3meo-coelenterazine + O2 -> ? (relative activity to native coelenterazine: 82.3%) [Renilla reniformis]; alphameh-coelenterazine + O2 -> ? (relative activity to native coelenterazine: 0.02%) [Renilla reniformis, Gaussia]; alphameh-coelenterazine + O2 -> ? (relative activity to native coelenterazine: 15.7%) [Oplophorus gracilirostris]; alphameh-coelenterazine + O2 -> ? (relative activity to native coelenterazine: 24.7%) [Renilla reniformis]; cf3-coelenterazine + O2 -> ? (relative activity to native coelenterazine: 0.8%) [Gaussia]; cf3-coelenterazine + O2 -> ? (relative activity to native coelenterazine: 16.8%) [Renilla reniformis]; cf3-coelenterazine + O2 -> ? (relative activity to native coelenterazine: 49.5%) [Oplophorus gracilirostris]; cf3-coelenterazine + O2 -> ? (relative activity to native coelenterazine: 5%) [Renilla reniformis]; coelenterazine + O2 -> ? (relative activity: 100%) [Renilla reniformis, Oplophorus gracilirostris, Gaussia]; et-coelenterazine + O2 -> ? (relative activity to native coelenterazine: 0.9%) [Gaussia]; et-coelenterazine + O2 -> ? (relative activity to native coelenterazine: 1.2%) [Renilla reniformis]; et-coelenterazine + O2 -> ? (relative activity to native coelenterazine: 21.1%) [Oplophorus gracilirostris]; et-coelenterazine + O2 -> ? (relative activity to native coelenterazine: 78.3%) [Renilla reniformis]; h-coelenterazine + O2 -> ? (relative activity to native coelenterazine: 12.4%) [Renilla reniformis]; h-coelenterazine + O2 -> ? (relative activity to native coelenterazine: 5.8%) [Gaussia]; h-coelenterazine + O2 -> ? (relative activity to native coelenterazine: 54.1%) [Renilla reniformis]; h-coelenterazine + O2 -> ? (relative activity to native coelenterazine: 68.4%) [Oplophorus gracilirostris]; i-coelenterazine + O2 -> ? (relative activity to native coelenterazine: 0.3%) [Renilla reniformis]; i-coelenterazine + O2 -> ? (relative activity to native coelenterazine: 0.9%) [Gaussia]; i-coelenterazine + O2 -> ? (relative activity to native coelenterazine: 32.3%) [Oplophorus gracilirostris]; i-coelenterazine + O2 -> ? (relative activity to native coelenterazine: 5.1%) [Renilla reniformis]; me-coelenterazine + O2 -> ? (relative activity to native coelenterazine: 4.5%) [Gaussia]; me-coelenterazine + O2 -> ? (relative activity to native coelenterazine: 46.6%) [Oplophorus gracilirostris]; me-coelenterazine + O2 -> ? (relative activity to native coelenterazine: 5.2%) [Renilla reniformis]; me-coelenterazine + O2 -> ? (relative activity to native coelenterazine: 73.6%) [Renilla reniformis]; meo-coelenterazine + O2 -> ? (relative activity to native coelenterazine: 1.2%) [Renilla reniformis]; meo-coelenterazine + O2 -> ? (relative activity to native coelenterazine: 13.6%) [Gaussia]; meo-coelenterazine + O2 -> ? (relative activity to native coelenterazine: 18.2%) [Renilla reniformis]; meo-coelenterazine + O2 -> ? (relative activity to native coelenterazine: 68.1%) [Oplophorus gracilirostris]
Molecular weight: 19000 Da (catalytic domain) [Oplophorus gracilirostris]; 37600 Da (SDS-PAGE) [Renilla reniformis]; 37700 Da (calculated from sequence) [Renilla reniformis]; 38040 Da (calculated from sequence, 4red-shift luciferase) [Renilla reniformis]
pH optimum: 7.4 (assay at) [Gaussia]; 7.6 (assay at) [Renilla reniformis, Oplophorus gracilirostris]
Cloning: catalytic domain (19 kDa) is expressed using a cold-induced expression system in Escherichia coli as His-tagged fusion proteins [Oplophorus gracilirostris]; expressed using a cold-induced expression system in Escherichia coli as His-tagged fusion proteins [Renilla reniformis, Gaussia]
Purification: using Ni-chelate column [Renilla reniformis, Oplophorus gracilirostris, Gaussia]
Names used: 19kOLase [Oplophorus gracilirostris]; GLase [Gaussia]; luciferase [Renilla reniformis, Oplophorus gracilirostris, Gaussia]; Oplophorus luciferase [Oplophorus gracilirostris]; Renilla luciferase [Renilla reniformis]; Renilla luciferase-547 (red shift variant) [Renilla reniformis]; RLase [Renilla reniformis]; RLase-547 (red shift variant) [Renilla reniformis]

Song, W.C.; Sung, H.J.; Park, K.S.; Choi, J.W.; Cho, J.Y.; Um, S.H. Novel functional Renilla luciferase mutant provides long-term serum stability and high luminescence activity (2013), Protein Expr. Purif., 91, 215-220.
Organisms: Renilla reniformis
Substrates and products: coelenterazine-H + O2 -> ?
Variants: A55T/C124A/S130A/K136R/A143M/M185V/M253L/S287L (selected mutations enable the protein to emit stronger bioluminescence activity and to be more stable in serum media. Mutant m-Rluc8 exhibits an enhancement in protein expression and shows a 5.6fold improvement in light output, with increased stability in serum media confirmed to last for over 5 days)
Molecular weight: 44000 Da (SDS-PAGE)
Temperature optimum: 37 °C (assay at)
Cloning: expressed in Escherichia coli
Names used: luciferase; m-Rluc8 (mutant Renilla luciferase)

Wang, J.; Guo, W.; Long, C.; Zhou, H.; Wang, H.; Sun, X. The split Renilla luciferase complementation assay is useful for identifying the interaction of Epstein-Barr virus protein kinase BGLF4 and aheat shock protein Hsp90 (2016), Acta Virol., 60, 62-70 .
Organisms: Renilla reniformis
Protein: P27652
Application: diagnostics (the split Renilla luciferase complementation assay (SRLCA) is one of the techniques that detect protein-protein interactions. The SRLCA is based on the complementation of the LN and LC non-functional halves of Renilla luciferase fused to possibly interacting proteins which after interaction form a functional enzyme and emit luminescence. The SRLCA can specifically detect the BGLF4/Hsp90 interaction and provide a reference to develop inhibitors that disrupt the Epstein-Barr virus kinase BGLF4 and heat shock protein Hsp90 interaction)
Names used: Renilla luciferase

Farzannia, A.; Roghanian, R.; Zarkesh-Esfahani, S.H.; Nazari, M.; Emamzadeh, R. FcUni-RLuc an engineered Renilla luciferase with Fc binding ability and light emission activity (2015), Analyst, 140, 1438-1441 .
Organisms: Renilla reniformis
Protein: P27652
Natural substrates and products: coelenterazine + O2 -> coelenteramide + CO2 + hv
Substrates and products: dynamic light scattering has been used for the detection of protein-protein interaction between the IgG antibody and modified enzyme FcUni-RLuc, to which an Fc-binding peptide is bound and separated by a five-amino acid linker from RLuc. Analysis of FcUni-RLuc and Herceptin interaction
KM: Michaelis-Menten kinetics; 0.0025 mM for coelenterazine (wild-type enzyme, pH 7.2, 25°C); 0.003 mM for coelenterazine (modified enzyme FcUni-RLuc, pH 7.2, 25°C)
Subunits: x * 36000, recombinant His-tagged enzyme FcUni-RLuc, SDS-PAGE
pH optimum: 7.2 (assay at)
Temperature optimum: 25 °C (assay at)
Cloning: recombinant expression of soluble His6-tagged enzyme FcUni-RLuc in Escherichia coli strain BL21 (DE3), an Fc-binding peptide is separated by a five-amino acid linker from RLuc
Purification: recombinant soluble His6-tagged enzyme FcUni-RLuc from Escherichia coli strain BL21 (DE3) by nickel affinity chromatography
Application: analysis (an advanced Fc-binding probe, FcUni-RLuc, is produced and functionally assayed for labelling IgGs. The Fc antibody binding sequence HWRGWV is fused to Renilla luciferase, and the purified probe is employed for bioluminescence enzyme-linked immunoabsorbance assay of Her2 positive cells); biotechnology (an advanced Fc-binding probe, FcUni-RLuc, is produced and functionally assayed for labelling IgGs. The Fc antibody binding sequence HWRGWV is fused to Renilla luciferase, and the purified probe is employed for bioluminescence enzyme-linked immunoabsorbance assay of Her2 positive cells); molecular biology (an advanced Fc-binding probe, FcUni-RLuc, is produced and functionally assayed for labelling IgGs. The Fc antibody binding sequence HWRGWV is fused to Renilla luciferase, and the purified probe is employed for bioluminescence enzyme-linked immunoabsorbance assay of Her2 positive cells)
Names used: Renilla luciferase; RLuc